Possible Homo sapiens genes, matched automatically to the figure's text: RHOA, SMAD4, SMAD2, SMAD3, ZEB1, ZEB2

Caption: Model for reversal of EMT induced by TGF-β1. To re-express epithelial proteins such as E-cadherin, a TβRI kinase inhibitor is needed to decrease expression of mesenchymal genes (e.g., ZEB1 and ZEB2), while a Rho kinase inhibitor is required to stabilize the epithelial cortical actin. A p38 MAPK inhibitor may also be useful as this drug in conjunction with the TβRI kinase inhibitor can further EMT reversal by reducing stress fiber actin formation.
Paper: Complete reversal of epithelial to mesenchymal transition requires inhibition of both ZEB expression and the Rho pathway. Shreyas Das, et al. BMC Cell Biol. 2009;10:94-94. PMC2806300, F8
Pathway figure: Reversal of EMT induced by TGFB1
